SynGO synapse annotation of Ppp2r2a
GO-CAM causal activity model. Organism: Mus musculus.
Rationale: The protein was found in a proteomics screen of isolated glutamatergic mouse brain synaptosomes as alpha isoform of regulatory subunit B55, protein phosphatase 2, gi|110625886.. Experimental description: The generation and characterization of the VGLUT1-VENUS knock-in mouse line was published previously (Herzog et al, 2011). p167
Gene products: Ppp2r2a

Annotated activities:
1. activity of Ppp2r2a [cell fractionation, immunodetection assay, mass spectrometry: PMID 24413018]
   occurs in: synapse (part of glutamatergic synapse (part of forebrain)) [PMID 24413018]